BOD1 (Homo sapiens): relations recorded in Comparative Toxicogenomics Database
Gene-to-gene relations here were derived automatically, often by joining two papers through a shared chemical. They need not mean that one gene acts on the other.

BOD1 is affected by CGP 52608 [PMID 28238834]; N(alpha)-methyl-L-tryptophan [PMID 31054353]; acrolein [PMID 32699268]; acrylamide [PMID 32763439]; afimoxifene [PMID 21233418]; alpha phellandrene [PMID 25075043]; alpha-pinene [PMID 32699268]; benzo[a]pyrene [PMID 27901495]; chloropicrin [PMID 26352163]; cyclosporin A [PMID 20106945]; estrogen [PMID 21233418]; ozone [PMID 32699268]; perfluorononanoic acid [PMID 32588087]; sunitinib [PMID 31533062]; valproic acid [PMID 23179753, 25979313]; volatile organic compound [PMID 32699268].
BOD1 is in a complex with RORA.